A KEGG ortholog group

## Reactions catalysed
alpha-Oxo-benzeneacetic acid + CoA + NAD+ <=> Benzoyl-CoA + CO2 + NADH + H+ (R02450)

## Pathways
Phenylalanine metabolism (map00360)
Metabolic pathways (map01100)

## Functional classification
Enzymes > 1. Oxidoreductases > 1.2  Acting on the aldehyde or oxo group of donors > 1.2.1  With NAD+ or NADP+ as acceptor > 1.2.1.58  phenylglyoxylate dehydrogenase (acylating)
Enzymes of 2-oxocarboxylic acid metabolism [br01601.html] > 2-Oxoacid oxidizing enzymes

This ortholog is phenylglyoxylate dehydrogenase epsilon subunit.
KEGG ortholog K18359
Symbol: padH
EC: 1.2.1.58

## Cross-references
GO: 0047110

## References
Hirsch W et al. Phenylglyoxylate:NAD+ oxidoreductase (CoA benzoylating), a new enzyme of anaerobic phenylalanine metabolism in the denitrifying bacterium Azoarcus evansii. Eur J Biochem 251:907-15 (1998) PMID:9490067
